Organism: Homo sapiens

Subunits
Actin-like protein 6A (ACTL6A, UniProt O96019). Involved in transcriptional activation and repression of select genes by chromatin remodeling (alteration of DNA-nucleosome topology). Required for maximal ATPase activity of SMARCA4/BRG1/BAF190A and for association of the SMARCA4/BRG1/BAF190A containing remodeling complex BAF with chromatin/nuclear matrix. Belongs to the neural progenitors-specific chromatin remodeling complex (npBAF complex) and is required for the proliferation of neural progenitors. During neural development a switch from a stem/progenitor to a post-mitotic chromatin remodeling mechanism occurs as neurons exit the cell cycle and become committed to their adult state. The transition from proliferating neural stem/progenitor cells to post-mitotic neurons requires a switch in subunit composition of the npBAF and nBAF complexes. As neural progenitors exit mitosis and differentiate into neurons, npBAF complexes which contain ACTL6A/BAF53A and PHF10/BAF45A, are exchanged for homologous alternative ACTL6B/BAF53B and DPF1/BAF45B or DPF3/BAF45C subunits in neuron-specific complexes (nBAF). The npBAF complex is essential for the self-renewal/proliferative capacity of the multipotent neural stem cells. The nBAF complex along with CREST plays a role regulating the activity of genes essential for dendrite growth (By similarity). Component of the NuA4 histone acetyltransferase (HAT) complex which is involved in transcriptional activation of select genes principally by acetylation of nucleosomal histones H4 and H2A. This modification may both alter nucleosome - DNA interactions and promote interaction of the modified histones with other proteins which positively regulate transcription. This complex may be required for the activation of transcriptional programs associated with oncogene and proto-oncogene mediated growth induction, tumor suppressor mediated growth arrest and replicative senescence, apoptosis, and DNA repair. NuA4 may also play a direct role in DNA repair when recruited to sites of DNA damage. Putative core component of the chromatin remodeling INO80 complex which is involved in transcriptional regulation, DNA replication and probably DNA repair.
AT-rich interactive domain-containing protein 1A (ARID1A, UniProt O14497). Involved in transcriptional activation and repression of select genes by chromatin remodeling (alteration of DNA-nucleosome topology). Binds DNA non-specifically. Belongs to the neural progenitors-specific chromatin remodeling complex (npBAF complex) and the neuron-specific chromatin remodeling complex (nBAF complex). During neural development a switch from a stem/progenitor to a post-mitotic chromatin remodeling mechanism occurs as neurons exit the cell cycle and become committed to their adult state. The transition from proliferating neural stem/progenitor cells to post-mitotic neurons requires a switch in subunit composition of the npBAF and nBAF complexes. As neural progenitors exit mitosis and differentiate into neurons, npBAF complexes which contain ACTL6A/BAF53A and PHF10/BAF45A, are exchanged for homologous alternative ACTL6B/BAF53B and DPF1/BAF45B or DPF3/BAF45C subunits in neuron-specific complexes (nBAF). The npBAF complex is essential for the self-renewal/proliferative capacity of the multipotent neural stem cells. The nBAF complex along with CREST plays a role regulating the activity of genes essential for dendrite growth (By similarity).
SWI/SNF-related matrix-associated actin-dependent regulator of chromatin subfamily B member 1 (SMARCB1, UniProt Q12824). Core component of the BAF (hSWI/SNF) complex. This ATP-dependent chromatin-remodeling complex plays important roles in cell proliferation and differentiation, in cellular antiviral activities and inhibition of tumor formation. The BAF complex is able to create a stable, altered form of chromatin that constrains fewer negative supercoils than normal. This change in supercoiling would be due to the conversion of up to one-half of the nucleosomes on polynucleosomal arrays into asymmetric structures, termed altosomes, each composed of 2 histones octamers. Stimulates in vitro the remodeling activity of SMARCA4/BRG1/BAF190A. Involved in activation of CSF1 promoter. Belongs to the neural progenitors-specific chromatin remodeling complex (npBAF complex) and the neuron-specific chromatin remodeling complex (nBAF complex). During neural development a switch from a stem/progenitor to a post-mitotic chromatin remodeling mechanism occurs as neurons exit the cell cycle and become committed to their adult state. The transition from proliferating neural stem/progenitor cells to post-mitotic neurons requires a switch in subunit composition of the npBAF and nBAF complexes. As neural progenitors exit mitosis and differentiate into neurons, npBAF complexes which contain ACTL6A/BAF53A and PHF10/BAF45A, are exchanged for homologous alternative ACTL6B/BAF53B and DPF1/BAF45B or DPF3/BAF45C subunits in neuron-specific complexes (nBAF). The npBAF complex is essential for the self-renewal/proliferative capacity of the multipotent neural stem cells. The nBAF complex along with CREST plays a role regulating the activity of genes essential for dendrite growth (By similarity). Plays a key role in cell-cycle control and causes cell cycle arrest in G0/G1.
SWI/SNF complex subunit SMARCC1 (SMARCC1, UniProt Q92922). Involved in transcriptional activation and repression of select genes by chromatin remodeling (alteration of DNA-nucleosome topology). May stimulate the ATPase activity of the catalytic subunit of the complex. Belongs to the neural progenitors-specific chromatin remodeling complex (npBAF complex) and the neuron-specific chromatin remodeling complex (nBAF complex). During neural development a switch from a stem/progenitor to a post-mitotic chromatin remodeling mechanism occurs as neurons exit the cell cycle and become committed to their adult state. The transition from proliferating neural stem/progenitor cells to post-mitotic neurons requires a switch in subunit composition of the npBAF and nBAF complexes. As neural progenitors exit mitosis and differentiate into neurons, npBAF complexes which contain ACTL6A/BAF53A and PHF10/BAF45A, are exchanged for homologous alternative ACTL6B/BAF53B and DPF1/BAF45B or DPF3/BAF45C subunits in neuron-specific complexes (nBAF). The npBAF complex is essential for the self-renewal/proliferative capacity of the multipotent neural stem cells. The nBAF complex along with CREST plays a role regulating the activity of genes essential for dendrite growth (By similarity).
SWI/SNF complex subunit SMARCC2 (SMARCC2, UniProt Q8TAQ2). Involved in transcriptional activation and repression of select genes by chromatin remodeling (alteration of DNA-nucleosome topology). Can stimulate the ATPase activity of the catalytic subunit of these complexes. May be required for CoREST dependent repression of neuronal specific gene promoters in non-neuronal cells. Belongs to the neural progenitors-specific chromatin remodeling complex (npBAF complex) and the neuron-specific chromatin remodeling complex (nBAF complex). During neural development a switch from a stem/progenitor to a post-mitotic chromatin remodeling mechanism occurs as neurons exit the cell cycle and become committed to their adult state. The transition from proliferating neural stem/progenitor cells to post-mitotic neurons requires a switch in subunit composition of the npBAF and nBAF complexes. As neural progenitors exit mitosis and differentiate into neurons, npBAF complexes which contain ACTL6A/BAF53A and PHF10/BAF45A, are exchanged for homologous alternative ACTL6B/BAF53B and DPF1/BAF45B or DPF3/BAF45C subunits in neuron-specific complexes (nBAF). The npBAF complex is essential for the self-renewal/proliferative capacity of the multipotent neural stem cells. The nBAF complex along with CREST plays a role regulating the activity of genes essential for dendrite growth (By similarity).
SWI/SNF-related matrix-associated actin-dependent regulator of chromatin subfamily D member 1 (SMARCD1, UniProt Q96GM5). Involved in chromatin remodeling. Belongs to the neural progenitors-specific chromatin remodeling complex (npBAF complex) and the neuron-specific chromatin remodeling complex (nBAF complex). During neural development a switch from a stem/progenitor to a post-mitotic chromatin remodeling mechanism occurs as neurons exit the cell cycle and become committed to their adult state. The transition from proliferating neural stem/progenitor cells to post-mitotic neurons requires a switch in subunit composition of the npBAF and nBAF complexes. As neural progenitors exit mitosis and differentiate into neurons, npBAF complexes which contain ACTL6A/BAF53A and PHF10/BAF45A, are exchanged for homologous alternative ACTL6B/BAF53B and DPF1/BAF45B or DPF3/BAF45C subunits in neuron-specific complexes (nBAF). The npBAF complex is essential for the self-renewal/proliferative capacity of the multipotent neural stem cells. The nBAF complex along with CREST plays a role regulating the activity of genes essential for dendrite growth (By similarity). Has a strong influence on vitamin D-mediated transcriptional activity from an enhancer vitamin D receptor element (VDRE). May be a link between mammalian SWI-SNF-like chromatin remodeling complexes and the vitamin D receptor (VDR) heterodimer. Mediates critical interactions between nuclear receptors and the BRG1/SMARCA4 chromatin-remodeling complex for transactivation.
SWI/SNF-related matrix-associated actin-dependent regulator of chromatin subfamily E member 1 (SMARCE1, UniProt Q969G3). Involved in transcriptional activation and repression of select genes by chromatin remodeling (alteration of DNA-nucleosome topology). Belongs to the neural progenitors-specific chromatin remodeling complex (npBAF complex) and the neuron-specific chromatin remodeling complex (nBAF complex). During neural development a switch from a stem/progenitor to a post-mitotic chromatin remodeling mechanism occurs as neurons exit the cell cycle and become committed to their adult state. The transition from proliferating neural stem/progenitor cells to post-mitotic neurons requires a switch in subunit composition of the npBAF and nBAF complexes. As neural progenitors exit mitosis and differentiate into neurons, npBAF complexes which contain ACTL6A/BAF53A and PHF10/BAF45A, are exchanged for homologous alternative ACTL6B/BAF53B and DPF1/BAF45B or DPF3/BAF45C subunits in neuron-specific complexes (nBAF). The npBAF complex is essential for the self-renewal/proliferative capacity of the multipotent neural stem cells. The nBAF complex along with CREST plays a role regulating the activity of genes essential for dendrite growth (By similarity). Required for the coactivation of estrogen responsive promoters by Swi/Snf complexes and the SRC/p160 family of histone acetyltransferases (HATs). Also specifically interacts with the CoREST corepressor resulting in repression of neuronal specific gene promoters in non-neuronal cells.

Enzyme or complex: BAF complex 6